Caption: Schematic representation of Polydatin action on cancer cells
Paper: A new inhibitor of glucose-6-phosphate dehydrogenase blocks pentose phosphate pathway and suppresses malignant proliferation and metastasis in vivo. Luigi Mele, et al. Cell Death Dis. 2018 May;9(5):572. PMC5951921, F5
Pathway figure: Schematic representation of Polydatin action on cancer cells
